dihydroferuloyl-CoA:NADP+ 2,3-oxidoreductase
KEGG reaction R12113

Equation:
Dihydroferuloyl-CoA + NADP+ <=> Feruloyl-CoA + NADPH + H+

Compounds:
NADPH (C00005, C21H30N7O17P3)
NADP+ (C00006, C21H29N7O17P3)
H+ (C00080, H)
Feruloyl-CoA (C00406, C31H44N7O19P3S)
Dihydroferuloyl-CoA (C21914, C31H46N7O19P3S)

Substrate-product pairs:
Feruloyl-CoA / Dihydroferuloyl-CoA (RC01235)

Enzymes:
hydroxycinnamoyl-CoA reductase (EC 1.3.1.117)

Cross-references:
RHEA: 56679
